# gcd

Organism: Escherichia coli K-12 MG1655
Source: RegulonDB 14.5
Location: 138835-141225, reverse strand
Promoter sequences: the transcription start is the capital letter

Genes in order:
1. gcd (b0124): quinoprotein glucose dehydrogenase

Transcription units:
- gcd, from promoter gcdp1 (sigma70), start -38 from gcd, sequence atctgttaataaagctcgaattgtgatgacgatcacacatgttaaaacctataattaattGctactaaaatattaatgaat; activated by IHF; repressed by CRP-cyclic-AMP; ends at a mapped terminator. Weak evidence, PMID 8419307, 16377617.
- gcd, from promoter gcdp2, start -54 from gcd, sequence actattcattcgcggaatctgttaataaagctcgaattgtgatgacgatcacacatgttaAaacctataattaattgctac; ends at a mapped terminator. Weak evidence, PMID 8419307, 16377617.
